Target: AZIN2
Organism: Homo sapiens
Identifier: Q96A70
Protein name: Antizyme inhibitor 2

Regulation collected from pathway and interaction resources:
1. AR (Androgen receptor) regulates transcription of AZIN2 [HTRIdb; PMID 20610535]
2. FOXP3 (Forkhead box protein P3) regulates transcription of AZIN2 [HTRIdb; PMID 20554955]
3. TRIM28 (Transcription intermediary factor 1-beta) regulates transcription of AZIN2 [PAZAR; PMID 17542650]

Intercellular roles and location: intracellular, receptor